U4 snRNP (U4 snRNP [nucleoplasm])
Signalling relations curated in SPIKE. Organism: Homo sapiens.
Generated from Reactome U4_snRNP__nucleoplasm_1

- Complex with members: PRPF4, SNU13